One subsystem of iAM_Pv461, a genome-scale metabolic model of Plasmodium vivax Sal-1: 2 reactions and 2 genes.
The model file names no subsystems; reactions are grouped by the subsystem or pathway that their identifiers have in BiGG, VMH, KEGG or MetaCyc, so a group may be only a fragment of its pathway.

1. Fatty acyl CoA synthase  n C160CoA, EC 2.3.1.86
   3 H+ + Malonyl CoA + 2 NADPH + Tetradecanoyl-CoA (n-C14:0CoA) -> CO2 + CoA + H2O + 2 NADP+ + Palmitoyl-CoA (n-C16:0CoA)  (cytosol)
   Genes: PVX_099415 or PVX_113465
   MetaNetX MNXR99399

2. Fatty acyl CoA synthase  n C180CoA, EC 2.3.1.86
   3 H+ + Malonyl CoA + 2 NADPH + Palmitoyl-CoA (n-C16:0CoA) -> CO2 + CoA + H2O + 2 NADP+ + Stearoyl-CoA (n-C18:0CoA)  (cytosol)
   Genes: PVX_099415 or PVX_113465
   MetaNetX MNXR99405

Genes: PVX_099415, PVX_113465

Subsystem: Fatty acid elongation